fbp1b (ZFIN:ZDB-GENE-021206-11)
Organism: Danio rerio
Type: Gene Ontology causal activity model

Annotated activities:
- fbp1b acts causally upstream of or within cellular response to estrogen stimulus [PMID 18618001]